ent-kaurene biosynthesis I

Organism: Arabidopsis thaliana
Source: AraCyc PMN 17

Identifier: PWY-5032
Pathway class: Gibberellin and Gibberellin Precursor Biosynthesis
Part of: superpathway of gibberellin GA₁₂ biosynthesis
Linked pathways: ent-kaurene -> gibberellin A₁₂ biosynthesis

Summary:
Supporting evidence for this pathway in Arabidopsis thaliana col: This pathway is on the list of Ubiquitous Plant Pathways (UPP) that was generated for the COMET project, which includes pathways that are thought to be present in all or most land plants. All UPP pathways are automatically imported into databases regardless of Pathologic predictions. Summary from MetaCyc: General Background Gibberellins (GAs) are plant hormones that regulate growth and influence various developmental processes, including stem elongation, germination, dormancy, flowering, sex expression, enzyme induction, and leaf and fruit senescence. All known gibberellins are diterpenoid acids that are synthesized by the terpenoid pathway in plastids and then modified in the endoplasmic reticulum and cytosol until they reach their biologically-active form (see superpathway of gibberellin biosynthesis). The gibberellins are named GA1 through GAn in order of discovery. All gibberellins have either 19 or 20 carbon units grouped into either four or five ring systems (see gibberellin A12 and gibberellin A9, respectively). The fifth ring is a lactone ring. GAs containing a tetracyclic ent-gibberellane structure (gibberellin A12) are called C20-GAs, whereas GAs containing a pentacyclic 20-nor-ent-gibberellane structure (gibberellin A9) are called C19-GAs. C20-GAs do not usually have biological activity but can be metabolized to active C19-GAs (note that not all C19-GAs are bioactive). About This Pathway The biosynthesis of ent-kaurene represents the first committed step in the biosynthesis of gibberellins. As diterpenoids, gibberellins are synthesized from geranylgeranyl pyrophosphate (GGPP), which is also an essential precursor in the biosynthesis of several isoprenoids necessary for plant growth and development such as carotenoids, prenyl quinines, and chlorophylls, as well as the formation of geranygeranylated proteins. EC 2.5.1.29, catalyzes the condensation of isopentenyl pyrophosphate (IPP), which originates in plants from the plastidic methylerythritol phosphate pathway I), with (2E,6E)-farnesyl pyrophosphate (FPP) to give GGPP. Cyclization of the linear GGPP to the tetracyclic ent-kaurene occurs in two steps; GGPP is converted to the bicyclic compound (-)-ent-copalyl pyrophosphate by EC 5.5.1.13 (CPS), followed by conversion to ent-kaurene by EC 4.2.3.19 (KS). In the fungi Gibberella fujikuroi and Phaeosphaeria spp. CPS and KS activities reside in the same protein, albeit in separate catalytic sites [PMID 9268298, 10644675, 10803977]. In plants, however, theh activities are carried by two separate enzymes. In Arabidopsis these enzymes have been shown to be localized in plastids. CPS transcripts are present in much lower quantities than those of KS transcripts, indicating that CPS may act as a bottle-neck regulator, functioning as a branch point in terpenoid biosynthesis and committing to the synthesis of ent-kaurenoids and gibberellins.

Steps:
1. geranylgeranyl pyrophosphate => (-)-ent-copalyl pyrophosphate (EC 5.5.1.13)
   enzyme: ent-copalyl diphosphate synthase, encoded by CPS (AT4G02780); evidence: PMID 12805613, 7994182. Note: The Arabidopsis thaliana ga1 mutants are male-sterile dwarfs whose mutant phenotypes can be restored by application of exogenous gibberellin (GA). These mutants contain reduced levels of GAs and the ent-kaurene synthase activity in cell-free preparations from ga1 mutants is very low compared to wild-type. The functional study of the CPS (GA1) demonstrated that the protein encoded by this gene has ent-kaurene synthase A activity, which is responsible for the conversion of geranylgeranyl diphosphate (GGPP) into ent-kaurene biosynthesis intermediate: copalyl diphosphate (CPP) [PMID 7994182]. The gene was expressed in E.coli where it was shown to convert GGPP into CPP.
2. (-)-ent-copalyl pyrophosphate => pyrophosphate + ent-kaurene (EC 4.2.3.19)
   enzyme: ent-kaurene synthase, encoded by KS1 (AT1G79460); evidence: PMID 11722763, 9536043, 12805613. Note: The Arabidopsis thaliana ga2-1 mutant is a non-germinating, extreme dwarf whose mutant phenotypes is similar to that observed for the strong ga1 alleles and can be restored by exogenous application of ent-kaurene [PMID 9536043]. Cell-free preparations from ga2 mutant siliques lack ent-kaurene synthase activity. The functional study of the KS1 gene (also known as GA2) demonstrated that the protein (AtKS1) encoded by this gene has ent-kaurene synthase B activity, which is responsible for the conversion of copalyl diphosphate (CPP) into ent-kaurene [PMID 9536043]. The gene was expressed in E.coli where it was shown to convert a significant amount of CPP into ent-kaurene [PMID 9536043].

Genes (3): GA1, GA2, GA20OX5
